L-Methionine (R)-S-oxide
KEGG compound C15998

Properties
Formula: C5H11NO3S
Exact mass: 165.0460
Mol weight: 165.21

Reactions
L-Methionine + Thioredoxin disulfide + H2O <=> L-Methionine (R)-S-oxide + Thioredoxin (R07608, EC 1.8.4.14)

Cross-references
PubChem: 47205309
ChEBI: 49032
PDB-CCD: SME[PDBj]
NIKKAJI: J983.514H
